Organism: Homo sapiens
Source: UniProt tissue, tissue

Members (4):
- ERVW-1, MAGEA11, TFCP2L1, UBP1

Category: Adrenal tissue